Reaction: H2O + ISG15-AMC <-> ISG15 + 7-Amino-4-methylcoumarin (SABIO-RK)

Middle East respiratory syndrome-related coronavirus: enzyme, 1a (K9N638), rep (K9N7C7). Source: X-ray Structure and Enzymatic Activity Profile of a Core Papain-like Protease of MERS Coronavirus with utility for structure-based drug design (PMID 28079137).
  - ISG15-AMC + H2O => ISG15 + 7-Amino-4-methylcoumarin; rate law Michaelis-Menten; recombinant; pH 7.5, 25 °C; concentration(ISG15-AMC) 2e-08 to 1.2e-05 M, kcat 0.3533 ± 0.005 s^-1, Km(ISG15-AMC) 1.6e-06 ± 1e-07 M, concentration(unknown compound) 3.9e-10 M, kcat/Km(ISG15-AMC) 2.233e+05 ± 1.167e+04 M^-1 s^-1
Middle East respiratory syndrome-related coronavirus: enzyme, rep (K9N7C7), 1a (K9N638). Source: X-ray Structure and Enzymatic Activity Profile of a Core Papain-like Protease of MERS Coronavirus with utility for structure-based drug design (PMID 28079137).
  - ISG15-AMC + H2O => ISG15 + 7-Amino-4-methylcoumarin
SARS coronavirus: enzyme, 1a (P0C6U8), rep (P0C6X7). Source: A noncovalent class of papain-like protease/deubiquitinase inhibitors blocks SARS virus replication (PMID 18852458).
  - ISG15-AMC + H2O => 7-Amino-4-methylcoumarin + ISG15; inhibited by 5-Amino-2-methyl-N-[(1R)-1-(1-naphthyl)ethyl]benzamide; rate law Competitive inhibition; recombinant; pH 7.5, 25 °C; concentration(5-Amino-2-methyl-N-[(1R)-1-(1-naphthyl)ethyl]benzamide) 0 to 3e-06 M, Vmax 6.05 ± 0.2667 s^-1, Km(ISG15-AMC) 2.4e-06 ± 3e-07 M, Ki(5-Amino-2-methyl-N-[(1R)-1-(1-naphthyl)ethyl]benzamide) 4.9e-07 ± 8e-08 M, concentration(ISG15-AMC) 0 to 1.6e-05 M
Also curated for: Middle East respiratory syndrome-related coronavirus EC 3.4.22.n14 (PMID 28079137); SARS coronavirus EC 3.4.22.n14 (PMID 18852458).